SynGO synapse annotation of Rpl13
GO-CAM causal activity model. Organism: Mus musculus.
Rationale: 18/5/2018 Pim rule: NAS_CPLX_1 rationale: Ribosomes are present in the axonal compartment (Fig.1, RL22 used as marker protein using the RiboTag mouse line; electron and fluorescence microscopy) and protein translation is shown to occur in this compartment (PMID:27321671). RL13 is a generally accepted constituent of the ribosome. No functions of RL13 are known independent from the ribosomal complex. Inference to term "ribosome (GO:0005840)" part_of "presynapse (GO:0098793)" is trivial. C_ref CC: SynGO ID #1681 ("presynaptic ribosome") P_inf CC: SynGO ID #3139 P_inf CC additional: - Biesemann et al.(2014), PMID:24413018, TableS1, prep:synapse - Bayes et al.(2012), PMID:23071613, TableS1, prep:psd - Takamori et al.(2006), PMID:17110340, TableS1, prep:sv - Collins et al.(2006), PMID:16635246, consensus, prep:psd - Distler et al.(2014), PMID:25211037, Table S1, prep:synapse - Pocklington et al.(2006), PMID:16738568, Table S1, prep:masc-complex Complex membership: RL13 protein is a fixed member of the 60S ribosomal subunit complex. - Shown in crystal structure (PMID:28138070, see Fig.1, name: eL13) - GO annotations to "structural constituent of ribosome (GO:0003735)" (ISO and IEA). Experimental description: "In-depth protein profiling of the postsynaptic density from mouse hippocampus using data-independent acquisition proteomics."
Gene products: Rpl13

Annotated activities:
1. activity of Rpl13 [author statement without traceable support: PMID 25211037]
   occurs in: ribosome (part of presynapse) [PMID 25211037]